Type: metabolite

Targets:
FFA2 receptor [FFAR2] (agonist, full agonist; pEC50 3.1-4.6; human; PMID 12496283, 12684041, 12711604, 21220428)
FFA3 receptor [FFAR3] (agonist, full agonist; pEC50 2.8-3.9; human; PMID 12496283, 12711604, 14722361, 21220428)

Ligand: acetic acid